MNXR182990: reaction in the MetaNetX namespace

Reaction: UDP (MNXM1102128) + (Gal)3(GalNAc)1(Glc)1(GlcNAc)1(Cer)1 (MNXM174025) = UDP-N-acetyl-alpha-D-glucosamine (MNXM1104529) + Galactosylgloboside (MNXM736133)
Not balanced or not checked.
Compounds:
- UDP (MNXM1102128; chebi:58223), C9H11N2O12P2, charge -3, SMILES O=C1C=CN([C@@H]2O[C@H](COP(=O)([O-])OP(=O)([O-])[O-])[C@@H](O)[C@H]2O)C(=O)N1
- (Gal)3(GalNAc)1(Glc)1(GlcNAc)1(Cer)1 (MNXM174025; seedM:cpd21582)
- UDP-N-acetyl-alpha-D-glucosamine (MNXM1104529; chebi:57705), C17H25N3O17P2, charge -2, SMILES CC(=O)N[C@H]1[C@@H](OP(=O)([O-])OP(=O)([O-])OC[C@H]2O[C@@H](N3C=CC(=O)NC3=O)[C@H](O)[C@@H]2O)O[C@H](CO)[C@@H](O)[C@@H]1O
- Galactosylgloboside (MNXM736133; seedM:cpd21579)

The same reaction in each source database:
- ModelSEED rxn39515: UDP-N-acetylglucosamine + Galactosylgloboside = UDP + (Gal)3(GalNAc)1(Glc)1(GlcNAc)1(Cer)1
